MNXR167963: reaction in the MetaNetX namespace

Reaction: a fatty acid + 2-(9Z-octadecenoyl)-sn-glycero-3-phospho-L-serine = 1-acyl-2-(9Z-octadecenoyl)-sn-glycero-3-phospho-L-serine + H2O
Not balanced or not checked.
Compounds:
- a fatty acid (MNXM1371144; chebi:28868), CO2*, charge -1, SMILES [*]C(=O)[O-]
- 2-(9Z-octadecenoyl)-sn-glycero-3-phospho-L-serine (MNXM145724; chebi:77342), C24H45NO9P, charge -1, SMILES CCCCCCCC/C=C\CCCCCCCC(=O)O[C@H](CO)COP(=O)([O-])OC[C@H]([NH3+])C(=O)[O-]
- 1-acyl-2-(9Z-octadecenoyl)-sn-glycero-3-phospho-L-serine (MNXM146783; chebi:75242), C25H44NO10P*, charge -1, SMILES [*]C(=O)OC[C@H](COP(=O)([O-])OC[C@H]([NH3+])C(=O)[O-])OC(=O)CCCCCCC/C=C\CCCCCCCC
- H2O (WATER; mnx:WATER), H2O, charge 0, SMILES [H]O[H]

The same reaction in each source database:
- Rhea 41207: 1-acyl-2-(9Z-octadecenoyl)-sn-glycero-3-phospho-L-serine + H2O = 2-(9Z-octadecenoyl)-sn-glycero-3-phospho-L-serine + a fatty acid + H(+)
